Smallbone2013 - Yeast metabolic model with modular rate law, merged with Pritchard 2002 (BioModels BIOMD0000000473): Propanoate metabolism
Organism: Saccharomyces cerevisiae S288C
2 reactions.
The model assigns no subsystems; reactions are grouped by the KEGG pathway of their KEGG reaction, so a group may be only a fragment of its pathway.

1. acetyl-Coa carboxylase (r_0108)
   acetyl-CoA + ATP + bicarbonate <-> ADP + malonyl-CoA + phosphate  (cell)

2. L-lactaldehyde:NADP+ 1-oxidoreductase (r_0688)
   methylglyoxal + NADPH <-> (S)-lactaldehyde + NADP(+)  (cell)